Organism: Alteromonas mediterranea (strain DSM 17117 / CIP 110805 / LMG 28347 / Deep ecotype)

Sub-pathway: (R)-pantoate from 3-methyl-2-oxobutanoate
Step 1 of 2: 3-methyl-2-oxobutanoate hydroxymethyltransferase, gene panB (MADE_1018440), UniProt B4RYN8, EC 2.1.2.11
  (6R)-5,10-methylene-5,6,7,8-tetrahydrofolate + 3-methyl-2-oxobutanoate + H2O = 2-dehydropantoate + (6S)-5,6,7,8-tetrahydrofolate [RHEA:11824]
  Cofactors: Mg(2+)
  Location: Cytoplasm
  Evidence for the pathway: by sequence model

Sub-pathway: (R)-pantothenate from (R)-pantoate and beta-alanine
Step 1 of 1: Pantothenate synthetase, gene panC1 (MADE_1017490), UniProt B4RYN9, EC 6.3.2.1
  (R)-pantoate + beta-alanine + ATP = (R)-pantothenate + AMP + diphosphate + H(+) [RHEA:10912]
  Location: Cytoplasm
  Function: Catalyzes the condensation of pantoate with beta-alanine in an ATP-dependent reaction via a pantoyl-adenylate intermediate.
  Evidence for the pathway: by sequence model

Pathway: (R)-pantothenate biosynthesis (cofactor biosynthesis) in Alteromonas mediterranea (strain DSM 17117 / CIP 110805 / LMG 28347 / Deep ecotype).
